Organism: Homo sapiens
Source: HTRIdb
Content: experimentally verified transcription factor binding to human genes, grouped by technique and paper

Electrophoretic Mobility Shift Assay, PMID 18544453 (1):
VCP

Transcription factor: ELF2 (E74 like ETS transcription factor 2)
